# serine/arginine-rich splicing factor 10
KEGG ortholog K12900
Symbol: SRSF10, FUSIP1

Pathways:
Spliceosome (map03040)

Functional classification:
KEGG Orthology (KO) > Brite Hierarchies > Protein families: metabolism > Protein phosphatases and associated proteins
KEGG Orthology (KO) > Brite Hierarchies > Protein families: genetic information processing > Spliceosome
Protein phosphatases and associated proteins > Protein serine/threonine phosphatases > Phosphoprotein phosphatases (PPPs) > Protein phosphatase-1 > PP1-interacting proteins (PIPs)
Spliceosome > Common components > Common spliceosomal components > SR proteins

Genes in model organisms:
Homo sapiens (human): 100996657, SRSF10
Mus musculus (house mouse): Srsf10
Arabidopsis thaliana (thale cress): SCL33, SCL30A, SCL30, SCL28
Rattus norvegicus (rat): Srsf10
Danio rerio (zebrafish): srsf10b
Oryza sativa japonica (Japanese rice): 107275752, 4328900, 4332903, 4344009, 4351215, 9268085

References:
Shin C et al. Dephosphorylated SRp38 acts as a splicing repressor in response to heat shock. Nature 427:553-8 (2004) doi:10.1038/nature02288
Cowper AE et al. Serine-arginine (SR) protein-like factors that antagonize authentic SR proteins and regulate alternative splicing. J Biol Chem 276:48908-14 (2001) doi:10.1074/jbc.M103967200
